Enzyme: Transferred to 7.1.1.7
EC 1.10.3.14
Class: Oxidoreductases > Acting on diphenols and related substances as donors > With oxygen as acceptor

[Comment]
- Transferred entry: ubiquinol oxidase (electrogenic, non H+-transporting). Now EC 7.1.1.7, ubiquinol oxidase (electrogenic, proton-motive force generating)

[History]
- EC 1.10.3.14 created 2014, modified 2017, deleted 2018
